Organism: Homo sapiens

Regulation collected from pathway and interaction resources:
1. CALCA (Calcitonin) acts on [this complex] [CellChatDB; PMID 18599553, 30741933]
2. CALCA (Calcitonin gene-related peptide 1) acts on [this complex] [CellChatDB; PMID 18599553, 30741933]
3. CALCB (Calcitonin gene-related peptide 2) acts on [this complex] [CellChatDB; PMID 18599553, 30741933]
4. ADM (Pro-adrenomedullin) acts on [this complex] [CellChatDB; PMID 33462236]
5. IAPP (Islet amyloid polypeptide) acts on [this complex] [CellChatDB, CellPhoneDB; PMID 28149534]

Intercellular roles and location: cell surface, plasma membrane, receptor, transmembrane

Target: CALCR+RAMP1
Identifier: complex of O60894_P30988